MNXR114990: N6-dimethylallyladenine:acceptor oxidoreductase

Reaction: 3-methyl-2-butenal + adenine + a reduced two electron carrier = N(6)-dimethylallyladenine + Acceptor + H2O
Not balanced or not checked.
Compounds:
- 3-methyl-2-butenal (MNXM1359; chebi:15825), C5H8O, charge 0, SMILES CC(C)=CC=O
- adenine (MNXM168; chebi:16708), C5H5N5, charge 0, SMILES NC1=C2N=CNC2=NC=N1
- a reduced two electron carrier (MNXM36; metacycM:Donor-H2), H4*, charge 0, SMILES [H][*]([H])([H])[H]
- N(6)-dimethylallyladenine (MNXM727256; chebi:17660), C10H13N5, charge 0, SMILES CC(C)=CCNC1=C2N=CNC2=NC=N1
- Acceptor (MNXM8975; keggC:C00028)
- H2O (WATER; mnx:WATER), H2O, charge 0, SMILES [H]O[H]
EC numbers: 1.5.99.12 (cytokinin dehydrogenase)

The same reaction in each source database:
- MetaCyc 1.5.99.12-RXN: N6-dimethylallyladenine + an oxidized electron carrier + H2O => 3-methylbut-2-enal + a reduced two electron carrier + adenine
- ModelSEED rxn17254 (N6-dimethylallyladenine:acceptor oxidoreductase; 1.5.99.12-RXN.c; 6-N-dimethylallyladenine:acceptor oxidoreductase; CKX; N6-dimethylallyladenine:(acceptor) oxidoreductase; OsCKX2; cytokinin dehydrogenase; cytokinin oxidase/dehydrogenase): H2O + N6-Dimethylallyladenine + Acceptor = Adenine + 3-Methylbut-2-enal + Donor-H2
